Organism: Homo sapiens

Steps (the source gives no order; links and order are inferred where one step's product is used by another):

Reaction 1: Complex assembly
Reaction: Ligand [extracellular region] + GPCR/g-alpha-s/g-beta/g-gamma/GDP => G-protein receptor/G-gamma/G-beta/Ligand + G-alpha-s/GTP
Where:
  Ligand = any of MIP-1beta (CCL4), NT (neurotransmitter), ET-1 (EDN1), gp120 (155971), CPI-17 activating receptor ligand, Epinephrine, Angiotensin II (AGT), fMLP, thrombofort (F2), SDF-1 (CXCL12), EOTAXIN (CCL11), Forskolin, befar (tn), Beta-adrenergic agonists
  GPCR/g-alpha-s/g-beta/g-gamma/GDP = complex of G-gamma (GNGT1), G-alpha-S (GNAS), G-protein Receptor, G-beta (GNB1), guanosine diphosphate
  G-protein Receptor = any of 5HT2c (HTR2C), Angiotensin R (AGTR2), ADRA1B, CCR5, AchR-M1 (CHRM1), EP1R (PTGER1), P2Y2 (P2RY2), CCR3, Endothelin receptor, CXCR4, FPR1, B2AR (ADRB2)
  Endothelin receptor = any of Endothelin receptor type B (EDNRB), Endothelin receptor type A (EDNRA)
  G-protein receptor/G-gamma/G-beta/Ligand = complex of Ligand, G-gamma (GNGT1), G-protein Receptor, G-beta (GNB1)
  G-alpha-s/GTP = complex of G-alpha-S (GNAS), gtp
Followed by: step 2

Reaction 2
Reaction: G-protein receptor/G-gamma/G-beta/Ligand => Ligand/GPCR(+)/g-beta/g-gamma
Catalysed by: GRK2
Where:
  Ligand/GPCR(+)/g-beta/g-gamma = complex of Ligand, G-gamma (GNGT1), G-beta (GNB1), G-protein Receptor {active}
  G-protein Receptor {active} = any of 5HT2c (HTR2C), Angiotensin R (AGTR2), ADRA1B, CCR5, AchR-M1 (CHRM1), EP1R (PTGER1), P2Y2 (P2RY2), CCR3, Endothelin receptor, CXCR4, FPR1, B2AR (ADRB2)
Followed by: step 3

Reaction 3: Complex assembly
Reaction: Arrestin (ARRB1) + Ligand/GPCR(+)/g-beta/g-gamma => g-gamma/g-beta + Ligand/GPCR(+)/Arrestin
Where:
  g-gamma/g-beta = complex of G-gamma (GNGT1), G-beta (GNB1)
  Ligand/GPCR(+)/Arrestin = complex of Ligand, GPCR {active}, Arrestin (ARRB1)
Followed by: step 4

Reaction 4: Complex assembly
Reaction: AP2 + Ligand/GPCR(+)/Arrestin => Ligand/GPCR(+)/Arrestin/AP2
Where:
  AP2 = complex of adaptor-related protein complex 2 mu 1 subunit (AP2M1), adaptor-related protein complex 2 alpha 1 subunit (AP2A1)
  Ligand/GPCR(+)/Arrestin/AP2 = complex of adaptor-related protein complex 2 mu 1 subunit (AP2M1), adaptor-related protein complex 2 alpha 1 subunit (AP2A1), GPCR {active}, Arrestin (ARRB1), Ligand
Followed by: step 5

Reaction 5
Reaction: Ligand/GPCR(+)/Arrestin/AP2 => Ligand/GPCR(+)/Arrestin/AP2 [cytoplasm]
Catalysed by: Dynamin (DNM1) {active}
Followed by: step 6

Reaction 6: Complex assembly
Reaction: Ligand/GPCR(+)/Arrestin/AP2 [cytoplasm] => Arrestin/AP2 + ligand/GPCR(+) [cytoplasm]
Where:
  Arrestin/AP2 = complex of adaptor-related protein complex 2 mu 1 subunit (AP2M1), adaptor-related protein complex 2 alpha 1 subunit (AP2A1), Arrestin (ARRB1)
  ligand/GPCR(+) = complex of GPCR {active}, Ligand
Followed by: step 7

Reaction 7
Reaction: ligand/GPCR(+) => ligand/GPCR
Takes place in: cytoplasm
Catalysed by: PPAR-alpha (PPARA)
Where:
  ligand/GPCR = complex of Ligand, GPCR

Reaction 8: Transport
Reaction: G-protein Receptor [cytoplasm] => G-protein Receptor

Members (29): 155971, ADRA1B, ADRB2, AGT, AGTR2, AP2A1, AP2M1, ARRB1, CCL11, CCL4, CCR3, CCR5, CHRM1, CXCL12, CXCR4, DNM1, EDN1, EDNRA, EDNRB, F2, FPR1, GNAS, GNB1, GNGT1, GRK2, HTR2C, P2RY2, PPARA, PTGER1

Name of the pathway: β-arrestins in gpcr desensitization
BioCarta (as imported by the Pathway Interaction Database) barrestinpathway